Causal activity model. Organism: Mus musculus.

1. activity of Nfix [PMID 32393888]
   occurs in: hair follicle [PMID 32393888]
   is causally upstream of or within stem cell population maintenance [PMID 32393888]
2. activity of Nfib [PMID 32393888]
   occurs in: hair follicle [PMID 32393888]
   is causally upstream of or within stem cell population maintenance [PMID 32393888]
3. activity of Nfix [PMID 32393888]
   occurs in: hair [PMID 32393888]
   is causally upstream of or within regeneration [PMID 32393888]
4. activity of Nfib [PMID 32393888]
   occurs in: hair [PMID 32393888]
   is causally upstream of or within regeneration [PMID 32393888]
5. activity of Nfix [PMID 32393888]
   is causally upstream of or within gene expression [PMID 32393888]
6. activity of Nfib [PMID 32393888]
   is causally upstream of or within gene expression [PMID 32393888]
7. activity of Nfix [PMID 32393888]
   is causally upstream of or within tissue homeostasis [PMID 32393888]
8. activity of Nfib [PMID 32393888]
   is causally upstream of or within tissue homeostasis [PMID 32393888]

Gene products: Nfib, Nfix

Model: Nfix mouse PMID:32393888